Ortholog: ankyrin repeat and protein kinase domain-containing protein 1
KEGG ortholog K16289
Symbol: ANKK1
EC: 2.7.11.1

Functional classification:
KEGG Orthology (KO) > Brite Hierarchies > Protein families: metabolism > Protein kinases
Enzymes > 2. Transferases > 2.7  Transferring phosphorus-containing groups > 2.7.11  Protein-serine/threonine kinases > 2.7.11.1  non-specific serine/threonine protein kinase
Protein kinases > Serine/threonine kinases: TKL group > RIPK family [OT]

Genes in model organisms:
Homo sapiens (human): ANKK1
Mus musculus (house mouse): Ankk1
Rattus norvegicus (rat): Ankk1
Danio rerio (zebrafish): ankk1

References:
Neville MJ et al. Identification and characterization of ANKK1: a novel kinase gene closely linked to DRD2 on chromosome band 11q23.1. Hum Mutat 23:540-5 (2004) doi:10.1002/humu.20039
